Automatic matches of the figure's words to Homo sapiens gene names (unchecked): ROR2, RHOA, CTNNB1, NLK, FYN, STAT3
Automatic matches of the figure's words to Mus musculus gene names (unchecked): wn, Ror2, Rhoa, Ctnnb1, Nlk, Fzd2, Fyn, Stat3

Caption: Overview of the noncanonical WNT pathway. (A) Depiction of the noncanonical WNT-PCP pathway. Under DVL and coreceptor ROR2/RYK binding, two Rho family GTPases, RhoA and Rac1, stimulate ROCK and JNK activity, respectively. Both kinases regulate the cytoskeleton directly, and JNK triggers the expression of target genes regulating cell survival, movement and polarity. (B) Schematic representation of the WNT-Ca2+pathway. WNT ligand-FZD binding mediates DVL activation with G protein-coupled receptor. DVL activates PLC to decompose PIP2 into IP3 and DAG. IP3 leads to intracellular Ca2+ release via ER, which in turn phosphorylates CAMKII. CAMKII activates NFAT to regulate cell movement and adhesion-related genes via MAPK, while it inhibits WNT/β-catenin signaling through TAK-NLK-mediated LEF1-β-catenin dissociation from DNA. DAG activates NFAT downstream genes through PKC. (C) Schematic of the WNT5a/FZD2 pathway involved in tumor metastasis-related gene expression via FYN-activated STAT3.
Paper: Regulation of pathophysiological and tissue regenerative functions of MSCs mediated via the WNT signaling pathway. Qingtao Zhang, et al. Mol Med Rep. 2021 Sep;24(3):648. PMC8299209, F2
Pathway figure: Pathophysiological and tissue regenerative functions of MSCs mediated via the WNT signaling pathway
